14 reactions in ModelSEED biochemistry, ordered through shared intermediates.

1. rxn03708 | R05408 | H2O + O2 + 2,6-Dichlorohydroquinone => 3 H+ + Cl- + 2-Chloromaleylacetate | EC 1.13.11.-
2. rxn06904 | R05355 | NADH + 2-Chloromaleylacetate <=> NAD + Cl- + Maleylacetate | EC 1.3.1.32
3. rxn02141 | 3-oxoadipate:NAD+ oxidoreductase | NADH + H+ + Maleylacetate => NAD + 3-Oxoadipate | EC 1.3.1.32; dG'0 -15.5 +/- 0.4 kcal/mol (eQuilibrator)
4. rxn20159 | maleylacetate reductase | 3-Oxoadipate + NAD-P-OR-NOP <=> H+ + Maleylacetate + NADH-P-OR-NOP | EC 1.3.1.32
5. rxn02142 | 3-oxoadipate:NADP+ oxidoreductase | NADPH + H+ + Maleylacetate => NADP + 3-Oxoadipate | EC 1.3.1.32; dG'0 -15.5 +/- 0.4 kcal/mol (eQuilibrator)
6. rxn06545 | Pentachlorophenol,NADPH:oxygen oxidoreductase (hydroxylating, dechloronating) | 2 NADPH + O2 + H+ + PCP => H2O + 2 NADP + Cl- + Tetrachlorohydroquinone | EC 1.14.13.50
7. rxn45886 | unnamed reaction | NAD + Tetrachlorohydroquinone <=> NADH + Chloranil | EC 1.1.1.404
8. rxn41502 | unnamed reaction | H+ + 2,3,6-Trichlorohydroquinone => GSH + 2,3,5-trichloro-6-(glutathion-S-yl)-hydroquinone
9. rxn42249 | unnamed reaction | NADPH + O2 + H+ + PCP => H2O + NADP + Cl- + Chloranil
10. rxn42547 | unnamed reaction | H+ + 2,6-Dichlorohydroquinone => GSH + 2,6-dichloro-3-(glutathion-S-yl)-hydroquinone
11. rxn42998 | unnamed reaction | NAD-P-OR-NOP + 5-chloro-3-oxoadipate <=> H+ + 2-Chloromaleylacetate + NADH-P-OR-NOP
12. rxn43710 | unnamed reaction | GSH + 2,3,6-Trichlorohydroquinone <=> Cl- + 2,6-dichloro-3-(glutathion-S-yl)-hydroquinone
13. rxn44247 | unnamed reaction | 5-chloro-3-oxoadipate <=> H+ + Cl- + Maleylacetate
14. rxn48324 | unnamed reaction | GSH + Tetrachlorohydroquinone <=> H+ + Cl- + 2,3,5-trichloro-6-(glutathion-S-yl)-hydroquinone

These steps belong to the MetaCyc pathway pentachlorophenol degradation.
Classes: Chlorinated Compound Degradation; Degradation/Utilization/Assimilation